Ajay_Bhalla_2004_Feedback_Tuning (BioModels MODEL9089914876) (part 4 of 4)

Publication: PMID 15548210

145. Ras_slash_CaM_minus_GEF_slash_CaM_minus_GEF_minus_act_minus_ras_2: Ras_slash_CaM_minus_GEF_slash_CaM_minus_GEF_minus_act_minus_ras_slash_CaM_minus_GEF_minus_act_minus_ras_cplx [geometry] => Ras_slash_GTP_minus_Ras [geometry] + Ras_slash_CaM_minus_GEF [geometry]
   rate = k3 * Ras_slash_CaM_minus_GEF_slash_CaM_minus_GEF_minus_act_minus_ras_slash_CaM_minus_GEF_minus_act_minus_ras_cplx
   with k3 = 3e-17 litre second^-1
146. PKA_minus_active_slash_PKA_minus_phosph_minus_GEF_1: Ras_slash_inact_minus_GEF [geometry] + PKA_minus_active [geometry] <=> PKA_minus_active_slash_PKA_minus_phosph_minus_GEF_slash_PKA_minus_phosph_minus_GEF_cplx [geometry]
   rate = k1 * Ras_slash_inact_minus_GEF * PKA_minus_active - k2 * PKA_minus_active_slash_PKA_minus_phosph_minus_GEF_slash_PKA_minus_phosph_minus_GEF_cplx
   with k1 = 9.00004e-15 litre^2 10^-6 mole^-1 second^-1, k2 = 5.4e-14 litre second^-1
   This pathway inhibits Ras when cAMP is elevated. See: Hordijk et al JBC 269:5 3534-3538 1994 Burgering et al EMBO J 12:11 4211-4220 1993 The rates are the same as used in PKA-phosph-I1
147. PKA_minus_active_slash_PKA_minus_phosph_minus_GEF_2: PKA_minus_active_slash_PKA_minus_phosph_minus_GEF_slash_PKA_minus_phosph_minus_GEF_cplx [geometry] => Ras_slash_inact_minus_GEF_star_ [geometry] + PKA_minus_active [geometry]
   rate = k3 * PKA_minus_active_slash_PKA_minus_phosph_minus_GEF_slash_PKA_minus_phosph_minus_GEF_cplx
   with k3 = 1.35e-14 litre second^-1
148. PKA_minus_active_slash_PKA_minus_phosph_minus_I1_1: PP1_slash_I1 [geometry] + PKA_minus_active [geometry] <=> PKA_minus_active_slash_PKA_minus_phosph_minus_I1_slash_PKA_minus_phosph_minus_I1_cplx [geometry]
   rate = k1 * PP1_slash_I1 * PKA_minus_active - k2 * PKA_minus_active_slash_PKA_minus_phosph_minus_I1_slash_PKA_minus_phosph_minus_I1_cplx
   with k1 = 9.00004e-15 litre^2 10^-6 mole^-1 second^-1, k2 = 5.4e-14 litre second^-1
   #s from Bramson et al CRC crit rev Biochem 15:2 93-124. They have a huge list of peptide substrates and I have chosen high-ish rates. These consts give too much PKA activity, so lower Vmax 1/3. Now, k1 = 3e-5, k2 = 36, k3 = 9 (still pretty fast). Also lower Km 1/3 so k1 = 1e-5 Cohen et al FEBS Lett 76:182-86 1977 say rate =30% PKA act on phosphokinase beta.
149. PKA_minus_active_slash_PKA_minus_phosph_minus_I1_2: PKA_minus_active_slash_PKA_minus_phosph_minus_I1_slash_PKA_minus_phosph_minus_I1_cplx [geometry] => PP1_slash_I1_star_ [geometry] + PKA_minus_active [geometry]
   rate = k3 * PKA_minus_active_slash_PKA_minus_phosph_minus_I1_slash_PKA_minus_phosph_minus_I1_cplx
   with k3 = 1.35e-14 litre second^-1
150. PKA_minus_active_slash_phosph_minus_PDE_1: AC_slash_cAMP_minus_PDE [geometry] + PKA_minus_active [geometry] <=> PKA_minus_active_slash_phosph_minus_PDE_slash_phosph_minus_PDE_cplx [geometry]
   rate = k1 * AC_slash_cAMP_minus_PDE * PKA_minus_active - k2 * PKA_minus_active_slash_phosph_minus_PDE_slash_phosph_minus_PDE_cplx
   with k1 = 9.00004e-15 litre^2 10^-6 mole^-1 second^-1, k2 = 5.4e-14 litre second^-1
   Same rates as PKA-phosph-I1
151. PKA_minus_active_slash_phosph_minus_PDE_2: PKA_minus_active_slash_phosph_minus_PDE_slash_phosph_minus_PDE_cplx [geometry] => AC_slash_cAMP_minus_PDE_star_ [geometry] + PKA_minus_active [geometry]
   rate = k3 * PKA_minus_active_slash_phosph_minus_PDE_slash_phosph_minus_PDE_cplx
   with k3 = 1.35e-14 litre second^-1
152. Shc_star__dot_Sos_dot_Grb2_slash_Sos_dot_Ras_GEF_1: Ras_slash_GDP_minus_Ras [geometry] + Shc_star__dot_Sos_dot_Grb2 [geometry] <=> Shc_star__dot_Sos_dot_Grb2_slash_Sos_dot_Ras_GEF_slash_Sos_dot_Ras_GEF_cplx [geometry]
   rate = k1 * Ras_slash_GDP_minus_Ras * Shc_star__dot_Sos_dot_Grb2 - k2 * Shc_star__dot_Sos_dot_Grb2_slash_Sos_dot_Ras_GEF_slash_Sos_dot_Ras_GEF_cplx
   with k1 = 2.97e-16 litre^2 10^-6 mole^-1 second^-1, k2 = 1.2e-16 litre second^-1
153. Shc_star__dot_Sos_dot_Grb2_slash_Sos_dot_Ras_GEF_2: Shc_star__dot_Sos_dot_Grb2_slash_Sos_dot_Ras_GEF_slash_Sos_dot_Ras_GEF_cplx [geometry] => Ras_slash_GTP_minus_Ras [geometry] + Shc_star__dot_Sos_dot_Grb2 [geometry]
   rate = k3 * Shc_star__dot_Sos_dot_Grb2_slash_Sos_dot_Ras_GEF_slash_Sos_dot_Ras_GEF_cplx
   with k3 = 3e-17 litre second^-1
154. EGFR_slash_L_dot_EGFR_slash_phosph_PLC_g_1: PLC_g_slash_Ca_dot_PLC_g [geometry] + EGFR_slash_L_dot_EGFR [geometry] <=> EGFR_slash_L_dot_EGFR_slash_phosph_PLC_g_slash_phosph_PLC_g_cplx [geometry]
   rate = k1 * PLC_g_slash_Ca_dot_PLC_g * EGFR_slash_L_dot_EGFR - k2 * EGFR_slash_L_dot_EGFR_slash_phosph_PLC_g_slash_phosph_PLC_g_cplx
   with k1 = 4.49995e-15 litre^2 10^-6 mole^-1 second^-1, k2 = 1.2e-15 litre second^-1
   Hsu et al JBC 266:1 603-608 1991 Km = 385 +- 100 uM, Vm = 5.1 +-1 pmol/min/ug for PLC-771. Other sites have similar range, but are not stim as much by EGF. k1 = 2.8e-2/385/6e5 = 1.2e-10. Phenomenally slow. But Sherrill and Kyte say turnover # for angiotensin II is 5/min for cell extt, and 2/min for placental. Also see Okada et al for Shc rates which are much faster.
155. EGFR_slash_L_dot_EGFR_slash_phosph_PLC_g_2: EGFR_slash_L_dot_EGFR_slash_phosph_PLC_g_slash_phosph_PLC_g_cplx [geometry] => PLC_g_slash_Ca_dot_PLC_g_star_ [geometry] + EGFR_slash_L_dot_EGFR [geometry]
   rate = k3 * EGFR_slash_L_dot_EGFR_slash_phosph_PLC_g_slash_phosph_PLC_g_cplx
   with k3 = 3e-16 litre second^-1
156. EGFR_slash_L_dot_EGFR_slash_phosph_Shc_1: EGFR_slash_SHC [geometry] + EGFR_slash_L_dot_EGFR [geometry] <=> EGFR_slash_L_dot_EGFR_slash_phosph_Shc_slash_phosph_Shc_cplx [geometry]
   rate = k1 * EGFR_slash_SHC * EGFR_slash_L_dot_EGFR - k2 * EGFR_slash_L_dot_EGFR_slash_phosph_Shc_slash_phosph_Shc_cplx
   with k1 = 1.79995e-15 litre^2 10^-6 mole^-1 second^-1, k2 = 1.2e-15 litre second^-1
   Rates from Okada et al JBC 270:35 pp 20737 1995 Km = 0.70 to 0.85 uM, Vmax = 4.4 to 5.0 pmol/min. Unfortunately the amount of enzyme is not known, the prep is only partially purified. Time course of phosph is max within 30 sec, falls back within 20 min. Ref: Sasaoka et al JBC 269:51 32621 1994. Use k3 = 0.1 based on this tau.
157. EGFR_slash_L_dot_EGFR_slash_phosph_Shc_2: EGFR_slash_L_dot_EGFR_slash_phosph_Shc_slash_phosph_Shc_cplx [geometry] => EGFR_slash_SHC_star_ [geometry] + EGFR_slash_L_dot_EGFR [geometry]
   rate = k3 * EGFR_slash_L_dot_EGFR_slash_phosph_Shc_slash_phosph_Shc_cplx
   with k3 = 3e-16 litre second^-1
158. PLC_g_slash_Ca_dot_PLC_g_slash_PIP2_hydrolysis: PIP2 [geometry] => DAG [geometry] + IP3 [geometry]
   modifier: PLC_g_slash_Ca_dot_PLC_g [geometry] (raises the rate)
   rate = kcat * PLC_g_slash_Ca_dot_PLC_g * PIP2 / (Km + PIP2)
   with kcat = 2.1e-14 litre second^-1, Km = 97.2222 litre^-1 10^-6 mole
   Mainly Homma et al JBC 263:14 1988 pp 6592, but these parms are the Ca-stimulated form. It is not clear whether the enzyme is activated by tyrosine phosphorylation at this point or not. Wahl et al JBC 267:15 10447-10456 1992 say that the Ca_stim and phosph form has 7X higher affinity for substrate than control. This is close to Wahl\'s figure 7, which I am using as reference.
159. PLC_g_slash_Ca_dot_PLC_g_star__slash_PIP2_hydrolysis: PIP2 [geometry] => DAG [geometry] + IP3 [geometry]
   modifier: PLC_g_slash_Ca_dot_PLC_g_star_ [geometry] (raises the rate)
   rate = kcat * PLC_g_slash_Ca_dot_PLC_g_star_ * PIP2 / (Km + PIP2)
   with kcat = 8.55e-14 litre second^-1, Km = 19.7917 litre^-1 10^-6 mole
   Mainly Homma et al JBC 263:14 1988 pp 6592, but these parms are the Ca-stimulated form. It is not clear whether the enzyme is activated by tyrosine phosphorylation at this point or not. Wahl et al JBC 267:15 10447-10456 1992 say that this has 7X higher affinity for substrate than control.
160. CaMKII_slash_tot_CaM_CaMKII_slash_CaM_act_305_1: CaMKII_slash_CaMKII_minus_thr286 [geometry] + CaMKII_slash_tot_CaM_CaMKII [geometry] <=> CaMKII_slash_tot_CaM_CaMKII_slash_CaM_act_305_slash_CaM_act_305_cplx [geometry]
   rate = k1 * CaMKII_slash_CaMKII_minus_thr286 * CaMKII_slash_tot_CaM_CaMKII - k2 * CaMKII_slash_tot_CaM_CaMKII_slash_CaM_act_305_slash_CaM_act_305_cplx
   with k1 = 3.9613e-16 litre^2 10^-6 mole^-1 second^-1, k2 = 3.6e-14 litre second^-1
   Rates from autocamtide phosphorylation, from Hanson and Schulman JBC 267:24 17216-17224 1992. Jan 1 1998: Speed up 12x to match fig 5.
161. CaMKII_slash_tot_CaM_CaMKII_slash_CaM_act_305_2: CaMKII_slash_tot_CaM_CaMKII_slash_CaM_act_305_slash_CaM_act_305_cplx [geometry] => CaMKII_slash_CaMKII_star__star__star_ [geometry] + CaMKII_slash_tot_CaM_CaMKII [geometry]
   rate = k3 * CaMKII_slash_tot_CaM_CaMKII_slash_CaM_act_305_slash_CaM_act_305_cplx
   with k3 = 9e-15 litre second^-1
162. CaMKII_slash_tot_CaM_CaMKII_slash_CaM_act_286_1: CaMKII_slash_CaMKII_minus_CaM [geometry] + CaMKII_slash_tot_CaM_CaMKII [geometry] <=> CaMKII_slash_tot_CaM_CaMKII_slash_CaM_act_286_slash_CaM_act_286_cplx [geometry]
   rate = k1 * CaMKII_slash_CaMKII_minus_CaM * CaMKII_slash_tot_CaM_CaMKII - k2 * CaMKII_slash_tot_CaM_CaMKII_slash_CaM_act_286_slash_CaM_act_286_cplx
   with k1 = 3.30102e-17 litre^2 10^-6 mole^-1 second^-1, k2 = 3e-15 litre second^-1
163. CaMKII_slash_tot_CaM_CaMKII_slash_CaM_act_286_2: CaMKII_slash_tot_CaM_CaMKII_slash_CaM_act_286_slash_CaM_act_286_cplx [geometry] => CaMKII_slash_CaMKII_minus_thr286_star__minus_CaM [geometry] + CaMKII_slash_tot_CaM_CaMKII [geometry]
   rate = k3 * CaMKII_slash_tot_CaM_CaMKII_slash_CaM_act_286_slash_CaM_act_286_cplx
   with k3 = 7.5e-16 litre second^-1
164. CaMKII_slash_tot_autonomous_CaMKII_slash_auton_305_1: CaMKII_slash_CaMKII_minus_thr286 [geometry] + CaMKII_slash_tot_autonomous_CaMKII [geometry] <=> CaMKII_slash_tot_autonomous_CaMKII_slash_auton_305_slash_auton_305_cplx [geometry]
   rate = k1 * CaMKII_slash_CaMKII_minus_thr286 * CaMKII_slash_tot_autonomous_CaMKII - k2 * CaMKII_slash_tot_autonomous_CaMKII_slash_auton_305_slash_auton_305_cplx
   with k1 = 2.57134e-16 litre^2 10^-6 mole^-1 second^-1, k2 = 3.6e-14 litre second^-1
   See Hanson and Schulman again, for afterburst rates of phosph.
165. CaMKII_slash_tot_autonomous_CaMKII_slash_auton_305_2: CaMKII_slash_tot_autonomous_CaMKII_slash_auton_305_slash_auton_305_cplx [geometry] => CaMKII_slash_CaMKII_star__star__star_ [geometry] + CaMKII_slash_tot_autonomous_CaMKII [geometry]
   rate = k3 * CaMKII_slash_tot_autonomous_CaMKII_slash_auton_305_slash_auton_305_cplx
   with k3 = 9e-15 litre second^-1
166. CaMKII_slash_tot_autonomous_CaMKII_slash_auton_286_1: CaMKII_slash_CaMKII_minus_CaM [geometry] + CaMKII_slash_tot_autonomous_CaMKII [geometry] <=> CaMKII_slash_tot_autonomous_CaMKII_slash_auton_286_slash_auton_286_cplx [geometry]
   rate = k1 * CaMKII_slash_CaMKII_minus_CaM * CaMKII_slash_tot_autonomous_CaMKII - k2 * CaMKII_slash_tot_autonomous_CaMKII_slash_auton_286_slash_auton_286_cplx
   with k1 = 2.14285e-17 litre^2 10^-6 mole^-1 second^-1, k2 = 3e-15 litre second^-1
167. CaMKII_slash_tot_autonomous_CaMKII_slash_auton_286_2: CaMKII_slash_tot_autonomous_CaMKII_slash_auton_286_slash_auton_286_cplx [geometry] => CaMKII_slash_CaMKII_minus_thr286_star__minus_CaM [geometry] + CaMKII_slash_tot_autonomous_CaMKII [geometry]
   rate = k3 * CaMKII_slash_tot_autonomous_CaMKII_slash_auton_286_slash_auton_286_cplx
   with k3 = 7.5e-16 litre second^-1
168. PP1_minus_active_slash_Deph_minus_thr286_1: CaMKII_slash_CaMKII_minus_thr286_star__minus_CaM [geometry] + PP1_minus_active [geometry] <=> PP1_minus_active_slash_Deph_minus_thr286_slash_Deph_minus_thr286_cplx [geometry]
   rate = k1 * CaMKII_slash_CaMKII_minus_thr286_star__minus_CaM * PP1_minus_active - k2 * PP1_minus_active_slash_Deph_minus_thr286_slash_Deph_minus_thr286_cplx
   with k1 = 5.14796e-16 litre^2 10^-6 mole^-1 second^-1, k2 = 2.1e-15 litre second^-1
   The rates are from Stralfors et al Eur J Biochem 149 295-303 giving Vmax = 5.7 umol/min giving k3 = 3.5/sec and k2 = 14. Foulkes et al Eur J Biochem 132 309-313 1983 give Km = 5.1 uM so k1 becomes 5.72e-6 Simonelli 1984 (Grad Thesis, CUNY) showed that other substrates are about 1/10 rate of phosphorylase a, so we reduce k1,k2,k3 by 10 to 5.72e-7, 1.4, 0.35
169. PP1_minus_active_slash_Deph_minus_thr286_2: PP1_minus_active_slash_Deph_minus_thr286_slash_Deph_minus_thr286_cplx [geometry] => CaMKII_slash_CaMKII_minus_CaM [geometry] + PP1_minus_active [geometry]
   rate = k3 * PP1_minus_active_slash_Deph_minus_thr286_slash_Deph_minus_thr286_cplx
   with k3 = 5.25e-16 litre second^-1
170. PP1_minus_active_slash_Deph_minus_thr305_1: CaMKII_slash_CaMKII_star__star__star_ [geometry] + PP1_minus_active [geometry] <=> PP1_minus_active_slash_Deph_minus_thr305_slash_Deph_minus_thr305_cplx [geometry]
   rate = k1 * CaMKII_slash_CaMKII_star__star__star_ * PP1_minus_active - k2 * PP1_minus_active_slash_Deph_minus_thr305_slash_Deph_minus_thr305_cplx
   with k1 = 5.14796e-16 litre^2 10^-6 mole^-1 second^-1, k2 = 2.1e-15 litre second^-1
171. PP1_minus_active_slash_Deph_minus_thr305_2: PP1_minus_active_slash_Deph_minus_thr305_slash_Deph_minus_thr305_cplx [geometry] => CaMKII_slash_CaMKII_minus_thr286 [geometry] + PP1_minus_active [geometry]
   rate = k3 * PP1_minus_active_slash_Deph_minus_thr305_slash_Deph_minus_thr305_cplx
   with k3 = 5.25e-16 litre second^-1
172. PP1_minus_active_slash_Deph_minus_thr306_1: CaMKII_slash_CaMK_minus_thr306 [geometry] + PP1_minus_active [geometry] <=> PP1_minus_active_slash_Deph_minus_thr306_slash_Deph_minus_thr306_cplx [geometry]
   rate = k1 * CaMKII_slash_CaMK_minus_thr306 * PP1_minus_active - k2 * PP1_minus_active_slash_Deph_minus_thr306_slash_Deph_minus_thr306_cplx
   with k1 = 5.14796e-16 litre^2 10^-6 mole^-1 second^-1, k2 = 2.1e-15 litre second^-1
   See Cohen et al
173. PP1_minus_active_slash_Deph_minus_thr306_2: PP1_minus_active_slash_Deph_minus_thr306_slash_Deph_minus_thr306_cplx [geometry] => CaMKII_slash_CaMKII [geometry] + PP1_minus_active [geometry]
   rate = k3 * PP1_minus_active_slash_Deph_minus_thr306_slash_Deph_minus_thr306_cplx
   with k3 = 5.25e-16 litre second^-1
174. PP1_minus_active_slash_Deph_minus_thr286c_1: CaMKII_slash_CaMKII_star__star__star_ [geometry] + PP1_minus_active [geometry] <=> PP1_minus_active_slash_Deph_minus_thr286c_slash_Deph_minus_thr286c_cplx [geometry]
   rate = k1 * CaMKII_slash_CaMKII_star__star__star_ * PP1_minus_active - k2 * PP1_minus_active_slash_Deph_minus_thr286c_slash_Deph_minus_thr286c_cplx
   with k1 = 5.14796e-16 litre^2 10^-6 mole^-1 second^-1, k2 = 2.1e-15 litre second^-1
175. PP1_minus_active_slash_Deph_minus_thr286c_2: PP1_minus_active_slash_Deph_minus_thr286c_slash_Deph_minus_thr286c_cplx [geometry] => CaMKII_slash_CaMK_minus_thr306 [geometry] + PP1_minus_active [geometry]
   rate = k3 * PP1_minus_active_slash_Deph_minus_thr286c_slash_Deph_minus_thr286c_cplx
   with k3 = 5.25e-16 litre second^-1
176. PP1_minus_active_slash_Deph_thr286b_1: CaMKII_slash_CaMKII_minus_thr286 [geometry] + PP1_minus_active [geometry] <=> PP1_minus_active_slash_Deph_thr286b_slash_Deph_thr286b_cplx [geometry]
   rate = k1 * CaMKII_slash_CaMKII_minus_thr286 * PP1_minus_active - k2 * PP1_minus_active_slash_Deph_thr286b_slash_Deph_thr286b_cplx
   with k1 = 5.14796e-16 litre^2 10^-6 mole^-1 second^-1, k2 = 2.1e-15 litre second^-1
177. PP1_minus_active_slash_Deph_thr286b_2: PP1_minus_active_slash_Deph_thr286b_slash_Deph_thr286b_cplx [geometry] => CaMKII_slash_CaMKII [geometry] + PP1_minus_active [geometry]
   rate = k3 * PP1_minus_active_slash_Deph_thr286b_slash_Deph_thr286b_cplx
   with k3 = 5.25e-16 litre second^-1
178. CaM_po_Ca_pc_n_minus_CaNAB_slash_dephosph_neurogranin_1: CaM_slash_neurogranin_star_ [geometry] + CaM_po_Ca_pc_n_minus_CaNAB [geometry] <=> CaM_po_Ca_pc_n_minus_CaNAB_slash_dephosph_neurogranin_slash_dephosph_neurogranin_cplx [geometry]
   rate = k1 * CaM_slash_neurogranin_star_ * CaM_po_Ca_pc_n_minus_CaNAB - k2 * CaM_po_Ca_pc_n_minus_CaNAB_slash_dephosph_neurogranin_slash_dephosph_neurogranin_cplx
   with k1 = 5.00404e-16 litre^2 10^-6 mole^-1 second^-1, k2 = 4.005e-15 litre second^-1
   From Seki et al ABB 316(2):673-679
179. CaM_po_Ca_pc_n_minus_CaNAB_slash_dephosph_neurogranin_2: CaM_po_Ca_pc_n_minus_CaNAB_slash_dephosph_neurogranin_slash_dephosph_neurogranin_cplx [geometry] => CaM_slash_neurogranin [geometry] + CaM_po_Ca_pc_n_minus_CaNAB [geometry]
   rate = k3 * CaM_po_Ca_pc_n_minus_CaNAB_slash_dephosph_neurogranin_slash_dephosph_neurogranin_cplx
   with k3 = 1.005e-15 litre second^-1
180. CaM_po_Ca_pc_n_minus_CaNAB_slash_dephosph_inhib1_1: PP1_slash_I1_star_ [geometry] + CaM_po_Ca_pc_n_minus_CaNAB [geometry] <=> CaM_po_Ca_pc_n_minus_CaNAB_slash_dephosph_inhib1_slash_dephosph_inhib1_cplx [geometry]
   rate = k1 * PP1_slash_I1_star_ * CaM_po_Ca_pc_n_minus_CaNAB - k2 * CaM_po_Ca_pc_n_minus_CaNAB_slash_dephosph_inhib1_slash_dephosph_inhib1_cplx
   with k1 = 5.13e-16 litre^2 10^-6 mole^-1 second^-1, k2 = 2.04e-15 litre second^-1
181. CaM_po_Ca_pc_n_minus_CaNAB_slash_dephosph_inhib1_2: CaM_po_Ca_pc_n_minus_CaNAB_slash_dephosph_inhib1_slash_dephosph_inhib1_cplx [geometry] => PP1_slash_I1 [geometry] + CaM_po_Ca_pc_n_minus_CaNAB [geometry]
   rate = k3 * CaM_po_Ca_pc_n_minus_CaNAB_slash_dephosph_inhib1_slash_dephosph_inhib1_cplx
   with k3 = 5.1e-16 litre second^-1
182. CaM_po_Ca_pc_n_minus_CaNAB_slash_dephosph_minus_PP1_minus_I_star__1: PP1_slash_PP1_minus_I1_star_ [geometry] + CaM_po_Ca_pc_n_minus_CaNAB [geometry] <=> CaM_po_Ca_pc_n_minus_CaNAB_slash_dephosph_minus_PP1_minus_I_star__slash_dephosph_minus_PP1_minus_I_star__cplx [geometry]
   rate = k1 * PP1_slash_PP1_minus_I1_star_ * CaM_po_Ca_pc_n_minus_CaNAB - k2 * CaM_po_Ca_pc_n_minus_CaNAB_slash_dephosph_minus_PP1_minus_I_star__slash_dephosph_minus_PP1_minus_I_star__cplx
   with k1 = 5.13e-16 litre^2 10^-6 mole^-1 second^-1, k2 = 2.04e-15 litre second^-1
183. CaM_po_Ca_pc_n_minus_CaNAB_slash_dephosph_minus_PP1_minus_I_star__2: CaM_po_Ca_pc_n_minus_CaNAB_slash_dephosph_minus_PP1_minus_I_star__slash_dephosph_minus_PP1_minus_I_star__cplx [geometry] => PP1_slash_PP1_minus_I1 [geometry] + CaM_po_Ca_pc_n_minus_CaNAB [geometry]
   rate = k3 * CaM_po_Ca_pc_n_minus_CaNAB_slash_dephosph_minus_PP1_minus_I_star__slash_dephosph_minus_PP1_minus_I_star__cplx
   with k3 = 5.1e-16 litre second^-1
184. PP2A_slash_PP2A_minus_dephosph_minus_I1_1: PP1_slash_I1_star_ [geometry] + PP2A [geometry] <=> PP2A_slash_PP2A_minus_dephosph_minus_I1_slash_PP2A_minus_dephosph_minus_I1_cplx [geometry]
   rate = k1 * PP1_slash_I1_star_ * PP2A - k2 * PP2A_slash_PP2A_minus_dephosph_minus_I1_slash_PP2A_minus_dephosph_minus_I1_cplx
   with k1 = 5.94e-15 litre^2 10^-6 mole^-1 second^-1, k2 = 3.75e-14 litre second^-1
   PP2A does most of the dephosph of I1 at basal Ca levels. See the review by Cohen in Ann Rev Biochem 1989. For now, lets halve Km. k1 was 3.3e-6, now 6.6e-6
185. PP2A_slash_PP2A_minus_dephosph_minus_I1_2: PP2A_slash_PP2A_minus_dephosph_minus_I1_slash_PP2A_minus_dephosph_minus_I1_cplx [geometry] => PP1_slash_I1 [geometry] + PP2A [geometry]
   rate = k3 * PP2A_slash_PP2A_minus_dephosph_minus_I1_slash_PP2A_minus_dephosph_minus_I1_cplx
   with k3 = 9e-15 litre second^-1
186. PP2A_slash_PP2A_minus_dephosph_minus_PP1_minus_I_star__1: PP1_slash_PP1_minus_I1_star_ [geometry] + PP2A [geometry] <=> PP2A_slash_PP2A_minus_dephosph_minus_PP1_minus_I_star__slash_PP2A_minus_dephosph_minus_PP1_minus_I_star__cplx [geometry]
   rate = k1 * PP1_slash_PP1_minus_I1_star_ * PP2A - k2 * PP2A_slash_PP2A_minus_dephosph_minus_PP1_minus_I_star__slash_PP2A_minus_dephosph_minus_PP1_minus_I_star__cplx
   with k1 = 5.94e-15 litre^2 10^-6 mole^-1 second^-1, k2 = 3.75e-14 litre second^-1
   k1 changed from 3.3e-6 to 6.6e-6
187. PP2A_slash_PP2A_minus_dephosph_minus_PP1_minus_I_star__2: PP2A_slash_PP2A_minus_dephosph_minus_PP1_minus_I_star__slash_PP2A_minus_dephosph_minus_PP1_minus_I_star__cplx [geometry] => PP1_slash_PP1_minus_I1 [geometry] + PP2A [geometry]
   rate = k3 * PP2A_slash_PP2A_minus_dephosph_minus_PP1_minus_I_star__slash_PP2A_minus_dephosph_minus_PP1_minus_I_star__cplx
   with k3 = 9e-15 litre second^-1
188. CaNAB_minus_Ca4_slash_dephosph_inhib1_noCaM_1: PP1_slash_I1_star_ [geometry] + CaNAB_minus_Ca4 [geometry] <=> CaNAB_minus_Ca4_slash_dephosph_inhib1_noCaM_slash_dephosph_inhib1_noCaM_cplx [geometry]
   rate = k1 * PP1_slash_I1_star_ * CaNAB_minus_Ca4 - k2 * CaNAB_minus_Ca4_slash_dephosph_inhib1_noCaM_slash_dephosph_inhib1_noCaM_cplx
   with k1 = 5.13e-17 litre^2 10^-6 mole^-1 second^-1, k2 = 2.04e-16 litre second^-1
   The rates here are so slow I do not know if we should even bother with this enz reacn. These numbers are from Liu and Storm. Other refs suggest that the Km stays the same but the Vmax goes to 10% of the CaM stim levels. Prev: k1=2.2e-9, k2 = 0.0052, k3 = 0.0013 New : k1=5.7e-8, k2=.136, k3=.034
189. CaNAB_minus_Ca4_slash_dephosph_inhib1_noCaM_2: CaNAB_minus_Ca4_slash_dephosph_inhib1_noCaM_slash_dephosph_inhib1_noCaM_cplx [geometry] => PP1_slash_I1 [geometry] + CaNAB_minus_Ca4 [geometry]
   rate = k3 * CaNAB_minus_Ca4_slash_dephosph_inhib1_noCaM_slash_dephosph_inhib1_noCaM_cplx
   with k3 = 5.1e-17 litre second^-1
190. AC_slash_AC1_minus_CaM_slash_kenz: AC_slash_ATP [geometry] => cAMP [geometry]
   modifier: AC_slash_AC1_minus_CaM [geometry] (raises the rate)
   rate = kcat * AC_slash_AC1_minus_CaM * AC_slash_ATP / (Km + AC_slash_ATP)
   with kcat = 2.7e-14 litre second^-1, Km = 20 litre^-1 10^-6 mole
191. AC_slash_AC2_star__slash_kenz: AC_slash_ATP [geometry] => cAMP [geometry]
   modifier: AC_slash_AC2_star_ [geometry] (raises the rate)
   rate = kcat * AC_slash_AC2_star_ * AC_slash_ATP / (Km + AC_slash_ATP)
   with kcat = 1.05e-14 litre second^-1, Km = 20.1153 litre^-1 10^-6 mole
   Reduced Km to match expt data for basal activation of AC2 by PKC. Now k1 = 2.9e-6, k2 = 72, k3 = 18
192. AC_slash_AC2_minus_Gs_slash_kenz: AC_slash_ATP [geometry] => cAMP [geometry]
   modifier: AC_slash_AC2_minus_Gs [geometry] (raises the rate)
   rate = kcat * AC_slash_AC2_minus_Gs * AC_slash_ATP / (Km + AC_slash_ATP)
   with kcat = 2.7e-14 litre second^-1, Km = 20 litre^-1 10^-6 mole
193. AC_slash_AC1_minus_Gs_slash_kenz: AC_slash_ATP [geometry] => cAMP [geometry]
   modifier: AC_slash_AC1_minus_Gs [geometry] (raises the rate)
   rate = kcat * AC_slash_AC1_minus_Gs * AC_slash_ATP / (Km + AC_slash_ATP)
   with kcat = 2.7e-14 litre second^-1, Km = 20 litre^-1 10^-6 mole
194. AC_slash_AC2_star__minus_Gs_slash_kenz: AC_slash_ATP [geometry] => cAMP [geometry]
   modifier: AC_slash_AC2_star__minus_Gs [geometry] (raises the rate)
   rate = kcat * AC_slash_AC2_star__minus_Gs * AC_slash_ATP / (Km + AC_slash_ATP)
   with kcat = 8.1e-14 litre second^-1, Km = 60 litre^-1 10^-6 mole
195. AC_slash_cAMP_minus_PDE_slash_PDE_1: cAMP [geometry] + AC_slash_cAMP_minus_PDE [geometry] <=> AC_slash_cAMP_minus_PDE_slash_PDE_slash_PDE_cplx [geometry]
   rate = k1 * cAMP * AC_slash_cAMP_minus_PDE - k2 * AC_slash_cAMP_minus_PDE_slash_PDE_slash_PDE_cplx
   with k1 = 3.78e-15 litre^2 10^-6 mole^-1 second^-1, k2 = 6e-14 litre second^-1
   Best rates are from Conti et al Biochem 34 7979-7987 1995. Though these are for the Sertoli cell form, it looks like they carry nicely into alternatively spliced brain form. See Sette et al JBC 269:28 18271-18274 Km ~2 uM, Vmax est ~ 10 umol/min/mg for pure form. Brain protein is 93 kD but this was 67. So k3 ~10, k2 ~40, k1 ~4.2e-6
196. AC_slash_cAMP_minus_PDE_slash_PDE_2: AC_slash_cAMP_minus_PDE_slash_PDE_slash_PDE_cplx [geometry] => AC_slash_AMP [geometry_sbo_1_sbc_] + AC_slash_cAMP_minus_PDE [geometry]
   rate = k3 * AC_slash_cAMP_minus_PDE_slash_PDE_slash_PDE_cplx
   with k3 = 1.5e-14 litre second^-1
197. AC_slash_cAMP_minus_PDE_star__slash_PDE_star__1: cAMP [geometry] + AC_slash_cAMP_minus_PDE_star_ [geometry] <=> AC_slash_cAMP_minus_PDE_star__slash_PDE_star__slash_PDE_star__cplx [geometry]
   rate = k1 * cAMP * AC_slash_cAMP_minus_PDE_star_ - k2 * AC_slash_cAMP_minus_PDE_star__slash_PDE_star__slash_PDE_star__cplx
   with k1 = 7.56e-15 litre^2 10^-6 mole^-1 second^-1, k2 = 1.2e-13 litre second^-1
   This form has about twice the activity of the unphosphorylated form. See Sette et al JBC 269:28 18271-18274 1994. We\'ll ignore cGMP effects for now.
198. AC_slash_cAMP_minus_PDE_star__slash_PDE_star__2: AC_slash_cAMP_minus_PDE_star__slash_PDE_star__slash_PDE_star__cplx [geometry] => AC_slash_AMP [geometry_sbo_1_sbc_] + AC_slash_cAMP_minus_PDE_star_ [geometry]
   rate = k3 * AC_slash_cAMP_minus_PDE_star__slash_PDE_star__slash_PDE_star__cplx
   with k3 = 3e-14 litre second^-1
199. AC_slash_PDE1_slash_PDE1_1: cAMP [geometry] + AC_slash_PDE1 [geometry] <=> AC_slash_PDE1_slash_PDE1_slash_PDE1_cplx [geometry]
   rate = k1 * cAMP * AC_slash_PDE1 - k2 * AC_slash_PDE1_slash_PDE1_slash_PDE1_cplx
   with k1 = 3.14996e-16 litre^2 10^-6 mole^-1 second^-1, k2 = 1.0005e-14 litre second^-1
   Rate is 1/6 of the CaM stim form. We\'ll just reduce all lf k1, k2, k3 so that the Vmax goes down 1/6.
200. AC_slash_PDE1_slash_PDE1_2: AC_slash_PDE1_slash_PDE1_slash_PDE1_cplx [geometry] => AC_slash_AMP [geometry_sbo_1_sbc_] + AC_slash_PDE1 [geometry]
   rate = k3 * AC_slash_PDE1_slash_PDE1_slash_PDE1_cplx
   with k3 = 2.5005e-15 litre second^-1
201. AC_slash_CaM_dot_PDE1_slash_CaM_dot_PDE1_1: cAMP [geometry] + AC_slash_CaM_dot_PDE1 [geometry] <=> AC_slash_CaM_dot_PDE1_slash_CaM_dot_PDE1_slash_CaM_dot_PDE1_cplx [geometry]
   rate = k1 * cAMP * AC_slash_CaM_dot_PDE1 - k2 * AC_slash_CaM_dot_PDE1_slash_CaM_dot_PDE1_slash_CaM_dot_PDE1_cplx
   with k1 = 1.89e-15 litre^2 10^-6 mole^-1 second^-1, k2 = 6e-14 litre second^-1
   Max activity ~10umol/min/mg in presence of lots of CaM. Affinity is low, 40 uM. k3 = 10, k2 = 40, k1 = (50/40) / 6e5.
202. AC_slash_CaM_dot_PDE1_slash_CaM_dot_PDE1_2: AC_slash_CaM_dot_PDE1_slash_CaM_dot_PDE1_slash_CaM_dot_PDE1_cplx [geometry] => AC_slash_AMP [geometry_sbo_1_sbc_] + AC_slash_CaM_dot_PDE1 [geometry]
   rate = k3 * AC_slash_CaM_dot_PDE1_slash_CaM_dot_PDE1_slash_CaM_dot_PDE1_cplx
   with k3 = 1.5e-14 litre second^-1

Rules and equations
- PKC_minus_active = PKC_slash_PKC_minus_DAG_minus_AA_star_ + PKC_slash_PKC_minus_Ca_minus_memb_star_ + PKC_slash_PKC_minus_Ca_minus_AA_star_ + PKC_slash_PKC_minus_DAG_minus_memb_star_ + PKC_slash_PKC_minus_basal_star_ + PKC_slash_PKC_minus_AA_star_
- CaMKII_slash_tot_CaM_CaMKII = CaMKII_slash_CaMKII_minus_CaM + CaMKII_slash_CaMKII_minus_thr286_star__minus_CaM
- CaMKII_slash_tot_autonomous_CaMKII = CaMKII_slash_CaMKII_minus_thr286 + CaMKII_slash_CaMKII_star__star__star_
- CaM_po_Ca_pc_n_minus_CaNAB = PP2B_slash_CaMCa4_minus_CaNAB + PP2B_slash_CaMCa3_minus_CaNAB + PP2B_slash_CaMCa2_minus_CANAB